Relations of Homo sapiens FAM177A1 in Comparative Toxicogenomics Database, through Pathway Commons

FAM177A1 is affected by FR900359 [PMID 37730182]; benzo[a]pyrene [PMID 22316170, 26238291, 27901495]; bis(2-ethylhexyl) phthalate [PMID 31163220]; butanal [PMID 26079696]; caffeine [PMID 35688186]; chloropicrin [PMID 26352163]; copper(II) sulfate [PMID 19549813]; coumarin [PMID 35688186]; ivermectin [PMID 32959892]; methyl methanesulfonate [PMID 23649840]; potassium chromate [PMID 22714537]; quercetin [PMID 21632981]; valproic acid [PMID 15901671, 25979313, 29154799].